Glra1 (MGI:MGI:95747)
Organism: Mus musculus
Type: Gene Ontology causal activity model

Annotated activities:
- Glra1 has extracellularly glycine-gated chloride channel activity [PMID 8062927]
- Glra1 has extracellularly glycine-gated chloride channel activity; occurs in hypoglossal nucleus; occurs in neuron [PMID 16672662]
- Glra1 has glycine binding; occurs in neuron; occurs in spinal cord [PMID 8062927]
- Glra1 has glycine binding; occurs in spinal cord [PMID 7874121, PMID 9145798]
- Glra1 has glycine binding; occurs in brainstem [PMID 7874121]
- Glra1 has glycine binding [GO_REF:0000008]
- Glra1 acts causally upstream of or within action potential (occurs in CNS neuron (sensu Vertebrata); occurs in pre-botzinger complex) [PMID 16800867]
- Glra1 acts causally upstream of or within action potential (occurs in pre-botzinger complex; occurs in neuron) [PMID 11742725]
- Glra1 acts causally upstream of or within righting reflex [PMID 17114051]
- Glra1 acts causally upstream of or within synaptic transmission, glycinergic [PMID 16672662]
- Glra1 acts causally upstream of or within regulation of respiratory gaseous exchange by nervous system process [PMID 16800867]
- Glra1 acts causally upstream of or within inhibitory postsynaptic potential (occurs in CNS neuron (sensu Vertebrata); occurs in spinal cord) [PMID 17114051]
- Glra1 acts causally upstream of or within adult walking behavior [PMID 17114051]
- Glra1 acts causally upstream of or within neuromuscular process [PMID 9087981]
- Glra1 acts causally upstream of or within neuromuscular process controlling posture [PMID 17114051]
- Glra1 acts causally upstream of or within regulation of membrane potential (occurs in hypoglossal nucleus) [PMID 16672662]
- Glra1 acts causally upstream of or within chemical synaptic transmission (occurs in spinal cord dorsal horn) [PMID 12837931]
- Glra1 acts causally upstream of or within regulation of respiratory gaseous exchange [PMID 11742725]
- Glra1 acts causally upstream of or within startle response [PMID 16964444]
- Glra1 acts causally upstream of or within regulation of membrane potential [GO_REF:0000008]
- Glra1 acts causally upstream of or within visual perception [PMID 17114051]
- Glra1 acts causally upstream of or within acrosome reaction (occurs in sperm) [PMID 11076688]
Other statements:
- Glra1 (contributes to extracellularly glycine-gated chloride channel activity) [GO_REF:0000008]
- Glra1 (located in external side of plasma membrane) [PMID 17145751]
- Glra1 (located in inhibitory synapse (part of motor neuron; part of spinal cord)) [PMID 9812897]
- Glra1 (located in intracellular anatomical structure) [PMID 17145751]
- Glra1 (located in membrane (part of spinal cord)) [PMID 1371219]
- Glra1 (located in postsynaptic membrane (part of spinal cord ventral horn; part of motor neuron)) [PMID 16964444]
- Glra1 (located in postsynaptic membrane (part of spinal cord)) [PMID 17114051]
- extracellularly glycine-gated chloride channel activity (occurs in hypoglossal nucleus) [PMID 16672662]